# Clonixin lysine salt
KEGG drug D07728
Also called: Clonixil (TN)

[Properties]
* Formula: C13H11ClN2O2. C6H14N2O2
* Exact mass: 408.1564
* Mol weight: 408.8792

[Efficacy]
* Analgesic

[Comment]
* Chemical structure group: DG01531

[Cross-references]
* CAS: 55837-30-4
* PubChem: 51092024
* ChEBI: 76201
* LigandBox: D07728
* NIKKAJI: J395.608C
